Glycogen biosynthesis in Salmonella newport (strain SL254)

Class: Glycan biosynthesis

Member: Glycogen synthase, gene glgA (SNSL254_A3802), UniProt B4SVN2, EC 2.4.1.21
  [(1->4)-alpha-D-glucosyl](n) + ADP-alpha-D-glucose = [(1->4)-alpha-D-glucosyl](n+1) + ADP + H(+) [RHEA:18189]
  Function: Synthesizes alpha-1,4-glucan chains using ADP-glucose.
  Evidence for the pathway: by sequence model
Member: Glucose-1-phosphate adenylyltransferase, gene glgC (SNSL254_A3803), UniProt B4SVN3, EC 2.7.7.27
  alpha-D-glucose 1-phosphate + ATP + H(+) = ADP-alpha-D-glucose + diphosphate [RHEA:12120]
  Regulation: Allosterically activated by fructose-1,6-bisphosphate (F16BP) and inhibited by AMP.
  Function: Involved in the biosynthesis of ADP-glucose, a building block required for the elongation reactions to produce glycogen. Catalyzes the reaction between ATP and alpha-D-glucose 1-phosphate (G1P) to produce pyrophosphate and ADP-Glc.
  Evidence for the pathway: by sequence model
